One subsystem of OptFlux repository model iOD907, a genome-scale metabolic model of Kluyveromyces lactis NRRL Y-1140: 3 reactions and 3 genes.

1. R00575 C4 (2ATP+L-Glutamine+HCO3-+H2O+H+=>2ADP+Orthophosphate+L-Glutamate+Carbamoylphosphate), EC 6.3.5.5
   C00001 H2O + 2 C00002 ATP + C00288 HCO3- + C00064 L-Glutamine + C00080 H+ -> C00025 L-Glutamate + 2 C00008 ADP + C00009 Orthophosphate + C00169_Carbamoyl phosphate_CH4NO5P  (mitochondrial)
   Genes: CPA1_KLLA0F24882g or CPA1_KLLA0F24882g and CPA2_KLULA_KLLA0F03190g or CPA1_KLLA0F24882g and URA2_KLULA_KLLA0E15357g or CPA2_KLULA_KLLA0F03190g or URA2_KLULA_KLLA0E15357g

2. R00575 C3 (2ATP+L-Glutamine+HCO3-+H2O+H+=>2ADP+Orthophosphate+L-Glutamate+Carbamoylphosphate), EC 6.3.5.5
   C00001 H2O + 2 C00002 ATP + C00288 HCO3- + C00064 L-Glutamine + C00080 H+ -> C00025 L-Glutamate + 2 C00008 ADP + C00009 Orthophosphate + C00169_Carbamoyl phosphate_CH4NO5P  (cytoplasmic)
   Genes: CPA1_KLLA0F24882g or CPA1_KLLA0F24882g and CPA2_KLULA_KLLA0F03190g or CPA1_KLLA0F24882g and URA2_KLULA_KLLA0E15357g or CPA2_KLULA_KLLA0F03190g or URA2_KLULA_KLLA0E15357g

3. R01397 C3 (Carbamoylphosphate+L-Aspartate=>Orthophosphate+N-Carbamoyl-L-aspartate), EC 2.1.3.2
   C00169_Carbamoyl phosphate_CH4NO5P + C00049 L-Aspartate -> C00438 N-Carbamoyl-L-aspartate + C00009 Orthophosphate  (cytoplasmic)
   Genes: URA2_KLULA_KLLA0E15357g

Genes: URA2_KLULA_KLLA0E15357g, CPA1_KLLA0F24882g, CPA2_KLULA_KLLA0F03190g

Subsystem: Alanine, aspartate and glutamate metabolism and Pyrimidine metabolism